chrysoeriol + S-adenosyl-L-methionine = velutin + S-adenosyl-L-homocysteine
Rhea reaction RHEA:73083

Participants:
- chrysoeriol [4',5-dihydroxy-3'-methoxyflavon-7-olate(1−)]: CHEBI:57799; formula C16H11O6, charge -1; SMILES COc1cc(-c2cc(=O)c3c(O)cc([O-])cc3o2)ccc1O
- S-adenosyl-L-methionine [S-adenosyl-L-methionine zwitterion]: CHEBI:59789; formula C15H23N6O5S, charge 1; SMILES C[S+](CC[C@H]([NH3+])C(=O)[O-])C[C@H]1O[C@@H](n2cnc3c(N)ncnc32)[C@H](O)[C@@H]1O
- velutin: CHEBI:177047; formula C17H14O6, charge 0; SMILES COc1cc(O)c2c(=O)cc(-c3ccc(O)c(OC)c3)oc2c1
- S-adenosyl-L-homocysteine [S-adenosyl-L-homocysteine zwitterion]: CHEBI:57856; formula C14H20N6O5S, charge 0; SMILES Nc1ncnc2c1ncn2[C@@H]1O[C@H](CSCC[C@H]([NH3+])C(=O)[O-])[C@@H](O)[C@H]1O
Reaction SMILES (left to right): COC1=CC(C2=CC(=O)C3=C(C=C([O-])C=C3O)O2)=CC=C1O.C[S+](CC[C@H]([NH3+])C(=O)[O-])C[C@H]1O[C@@H](N2C=NC3=C2N=CN=C3N)[C@H](O)[C@@H]1O>>COC1=CC(O)=C2C(=O)C=C(C3=CC(OC)=C(O)C=C3)OC2=C1.NC1=NC=NC2=C1N=CN2[C@@H]1O[C@H](CSCC[C@H]([NH3+])C(=O)[O-])[C@@H](O)[C@H]1O
Status: approved, chemically balanced.

Enzymes curated in Swiss-Prot (2 proteins, 1 organisms):
- Ocimum basilicum (Sweet basil): FOMT1, Flavonoid 7-O-methyltransferase 1 (K0I977; physiological direction left-to-right; experimental; PMID:22923679); FOMT2, Flavonoid 7-O-methyltransferase 2 (K0II72; physiological direction left-to-right; experimental; PMID:22923679)

Literature: PMID:22923679
